RNF216: pathway-derived functional interactions
Reactome functional interaction network. Organism: Homo sapiens.

RNF216 acts on [catalysis] IFIH1, MAVS, RIGI, RNF135, TRAF3, TRIM25, TRIM4.